tropinesterase
EC 3.1.1.10
Class: Hydrolases > Acting on ester bonds > Carboxylic-ester hydrolases
Systematic name: atropine acylhydrolase
Also called: tropine esterase; atropinase; atropine esterase

[Reaction]
* atropine + H2O = tropine + tropate

[Reactions in KEGG]
* Atropine + H2O <=> Tropine + Tropate (R03563)

[Substrates]
* atropine; H2O

[Products]
* tropine; tropate

[Pathways]
* Tropane, piperidine and pyridine alkaloid biosynthesis (map00960)
* Biosynthesis of secondary metabolites (map01110)

[Comment]
* Also acts on cocaine and other tropine esters.

[History]
* EC 3.1.1.10 created 1961, deleted 1972, reinstated 1976

[References]
* Glick D et al. Azolesterase activities of electrophoretically separated proteins of serum. J Biol Chem 144:525-528 (1942)
* Moog P and Krisch K. [The purification and characterization of atropine esterase from rabbit liver microsomes (author's transl)] Hoppe Seylers Z Physiol Chem 355:529-42 (1974) PMID:4435736
